Organism: Homo sapiens
Source: CollecTRI2
Regulator class: candidate transcription cofactor
Content: signed links from curated resources and from text mining of abstracts (ExTRI2); counts in brackets are statements of an increase or a decrease

Activated targets (3):
- STAT3 (signal transducer and activator of transcription 3): ExTRI2; PMID 19150989
- NTRK2 (neurotrophic receptor tyrosine kinase 2): ExTRI2; PMID 24867303
- ADCY3 (adenylate cyclase 3): ExTRI2; PMID 24695551

Targets with no sign in the literature, given a positive sign by the database's default rules (4):
- CIB2 (calcium and integrin binding family member 2): ExTRI2; PMID 15711797
- FSTL1 (follistatin like 1): ExTRI2; PMID 28852127
- MYO9A (myosin IXA): ExTRI2; PMID 10409426
- PCM1 (pericentriolar material 1): ExTRI2; PMID 15107855

Regulator: BBS4 (Bardet-Biedl syndrome 4)
